Pathway: coenzyme A biosynthesis
Organism: Ralstonia pickettii (strain 12J)

Class: Cofactor biosynthesis

Sub-pathway: CoA from (R)-pantothenate
Step 4 of 5: Phosphopantetheine adenylyltransferase, gene coaD (Rpic_0245), UniProt B2UER1, EC 2.7.7.3
  (R)-4'-phosphopantetheine + ATP + H(+) = 3'-dephospho-CoA + diphosphate [RHEA:19801]
  Cofactors: Mg(2+)
  Location: Cytoplasm
  Function: Reversibly transfers an adenylyl group from ATP to 4'-phosphopantetheine, yielding dephospho-CoA (dPCoA) and pyrophosphate.
  Evidence for the pathway: by sequence model
